Organism: Escherichia coli (strain UTI89 / UPEC)

Sub-pathway: dUMP from dCTP (dUTP route)
Step 1 of 2: dCTP deaminase, gene dcd (UTI89_C2341), UniProt Q1RA05, EC 3.5.4.13
  dCTP + H2O + H(+) = dUTP + NH4(+) [RHEA:22680]
  Function: Catalyzes the deamination of dCTP to dUTP.
  Evidence for the pathway: by sequence model
Step 2 of 2: Deoxyuridine 5'-triphosphate nucleotidohydrolase, gene dut (UTI89_C4184), UniProt Q1R4V2, EC 3.6.1.23
  dUTP + H2O = dUMP + diphosphate + H(+) [RHEA:10248]
  Cofactors: Mg(2+)
  Evidence for the pathway: by sequence model

Pathway: dUMP biosynthesis (pyrimidine metabolism) in Escherichia coli (strain UTI89 / UPEC).
